MNXR169838: reaction in the MetaNetX namespace

Reaction: reduced [NADPH--hemoprotein reductase] + (5Z,8Z,11Z,14Z)-eicosatetraenoate + O2 = oxidized [NADPH--hemoprotein reductase] + 10-hydroxy-(5Z,8Z,11Z,14Z)-eicosatetraenoate + H2O
Not balanced or not checked.

The same reaction in each source database:
- Rhea 52296: (5Z,8Z,11Z,14Z)-eicosatetraenoate + reduced [NADPH--hemoprotein reductase] + O2 = 10-hydroxy-(5Z,8Z,11Z,14Z)-eicosatetraenoate + oxidized [NADPH--hemoprotein reductase] + H2O + H(+)
